Pathway: protoheme biosynthesis
Organism: Legionella pneumophila subsp. pneumophila (strain Philadelphia 1 / ATCC 33152 / DSM 7513)

Class: Porphyrin-containing compound metabolism

Sub-pathway: protoheme from protoporphyrin-IX
Step 1 of 1: Ferrochelatase, gene hemH (lpg0425), UniProt Q5ZYE7, EC 4.98.1.1
  heme b + 2 H(+) = protoporphyrin IX + Fe(2+) [RHEA:22584]
  Location: Cytoplasm
  Evidence for the pathway: by sequence model
